FER tyrosine kinase
Class: enzyme
Family: Fer family
Genes: human FER; mouse Fer; rat Fer

Ligands:
- DS21360717 (inhibitor, inhibition; pIC50 9.3; human; PMID 31097992)
- Ro3280 (inhibitor, inhibition; pKd 7.3; human; PMID 22172702)
- compound 25b [PMID: 22564207] (inhibitor, inhibition; pIC50 7.1; human; PMID 22564207)
- compound 8e [PMID: 24432909] (inhibitor, inhibition; pIC50 8.7; human; PMID 24432909)